NADH-dependent peroxiredoxin
EC 1.11.1.26
Class: Oxidoreductases > Acting on a peroxide as acceptor > Peroxidases
Systematic name: NADH:hydroperoxide oxidoreductase
Also called: ahpC (gene name); ahpF (gene name); alkyl hydroperoxide reductase

Reaction:
  NADH + ROOH + H+ = NAD + H2O + ROH

Reactions in KEGG:
  NADH + ROOH + H+ <=> NAD+ + H2O + ROH (R12579)

Substrates:
  NADH; ROOH; H+

Products:
  NAD; H2O; ROH

Comment:
  Peroxiredoxins (Prxs) are a ubiquitous family of antioxidant proteins. They can be divided into three classes: typical 2-Cys, atypical 2-Cys and 1-Cys peroxiredoxins [1]. The peroxidase reaction comprises two steps centred around a redox-active cysteine called the peroxidatic cysteine. All three peroxiredoxin classes have the first step in common, in which the peroxidatic cysteine attacks the peroxide substrate and is oxidized to S-hydroxycysteine (a sulfenic acid) (see {single/111115a::mechanism}). The second step of the peroxidase reaction, the regeneration of cysteine from S-hydroxycysteine, distinguishes the three peroxiredoxin classes. For typical 2-Cys Prxs, in the second step, the peroxidatic S-hydroxycysteine from one subunit is attacked by the 'resolving' cysteine located in the C-terminus of the second subunit, to form an intersubunit disulfide bond, which is then reduced by one of several cell-specific thiol-containing reductants completing the catalytic cycle. In the atypical 2-Cys Prxs, both the peroxidatic cysteine and its resolving cysteine are in the same polypeptide, so their reaction forms an intrachain disulfide bond. The 1-Cys Prxs conserve only the peroxidatic cysteine, so its regeneration involves direct interaction with a reductant molecule. This bacterial peroxiredoxin differs from most other forms by comprising two types of subunits. One subunit (AhpC) is a typical 2-Cys peroxiredoxin. Following the reduction of the substrate, one AhpC subunit forms a disulfide bond with an identical unit. The disulfide bond is reduced by the second type of subunit (AhpF). This second subunit is a flavin-containing protein that uses electrons from NADH to reduce the cysteine residues on the AhpC subunits back to their active state.

Orthologs:
  NADH-dependent peroxiredoxin subunit C (ahpC, K24119): E. coli ahpC

History:
  EC 1.11.1.26 created 1983 as EC 1.11.1.15, part transferred 2020 to EC 1.11.1.26

References:
  Wood ZA et al. Structure, mechanism and regulation of peroxiredoxins. Trends Biochem Sci 28:32-40 (2003) PMID:12517450
  Dip PV et al. Structure, mechanism and ensemble formation of the alkylhydroperoxide reductase subunits AhpC and AhpF from Escherichia coli. Acta Crystallogr D Biol Crystallogr 70:2848-62 (2014) PMID:25372677
  Nartey W et al. NMR studies reveal a novel grab and release mechanism for efficient catalysis of the bacterial 2-Cys peroxiredoxin machinery. FEBS J 282:4620-38 (2015) PMID:26402142
